Organism: Bryantella formatexigens DSM 14469
Source: RegPrecise 3
Regulator type: Transcription factor
Regulation mode: repressor
Size: 13 genes in 5 operons
Method: comparative genomics reconstruction; positions are relative to the first gene's start codon

Regulated operons:
Operon COG1132-COG1132-2
  Site: GGAGTTAGAAAATACTAACCCC at -52 (score 5)
  COG1132 (BRYFOR_00595): ABC-type multidrug transport system, ATPase and permease components
  COG1132-2 (BRYFOR_00594): ABC-type multidrug transport system, ATPase and permease components
Operon BRYFOR_03558-feoA-feoB-BRYFOR_03561-BRYFOR_03562
  Site: AATGTTAGCATATACTAACTTC at -82 (score 6.2)
  BRYFOR_03558: hypothetical protein
  feoA (BRYFOR_03559): Ferrous iron transport protein A
  feoB (BRYFOR_03560): Ferrous iron transport protein B
  BRYFOR_03561: hypothetical protein
  BRYFOR_03562: hypothetical protein
Operon BRYFOR_00504-COG2217
  Sites: AAAAATAGCGTATACTAGTAAA at -229 (score 4.7); AACGTTAGAGACTTCTAACTGT at -209 (score 5)
  BRYFOR_00504: hypothetical protein
  COG2217 (BRYFOR_00503): Cation transporting ATPase
Operon PF10087-BRYFOR_01111-COG0716
  Sites: ACAGTTAGCATAAGCTAACTTA at -166 (score 5.7); TAGGTTAGGAAAAACTAACTTA at -99 (score 5.1)
  PF10087 (BRYFOR_01110): Uncharacterized protein conserved in bacteria
  BRYFOR_01111: hypothetical protein
  COG0716 (BRYFOR_01112): Flavodoxins
Operon eno
  Site: AAAGTTAGTTAAAACTAACTAA at -100 (score 5.6)
  eno (BRYFOR_03081): Enolase (EC 4.2.1.11)

Regulon: IdeR regulon
Biological process: Iron homeostasis
Effector: Iron ion, (Fe2+)
Regulator family: DtxR
Regulator locus tag: BRYFOR_03605
Regulog: IdeR - Clostridia-3
